Organism: Drosophila sechellia (Fruit fly)

Member: tRNA (guanine-N(7)-)-methyltransferase, gene GM18921, UniProt B4I9N7, EC 2.1.1.33
  guanosine(46) in tRNA + S-adenosyl-L-methionine = N(7)-methylguanosine(46) in tRNA + S-adenosyl-L-homocysteine [RHEA:42708]
  Location: Nucleus
  Evidence for the pathway: by sequence model

Pathway: N(7)-methylguanine-tRNA biosynthesis (trna modification) in Drosophila sechellia (Fruit fly).
